Reaction catalysed:
- rhazimol + NADP(+) = rhazimal + NADPH + 2 H(+)
Rhea reactions: rhazimol + NADP(+) = rhazimal + NADPH + 2 H(+) (RHEA:79615)
Pathways recorded on its proteins:
- Alkaloid biosynthesis (2)

Swiss-Prot proteins (2 in 1 organisms):
- Alstonia scholaris (Dogbane) (Echites scholaris): RHR1 (A0A9E7S518), RHR2 (A0A9E7S5B9)

This is EC 1.1.1.440, rhazimal reductase.
Class: Oxidoreductases (EC 1.-.-.-) > Acting on the CH-OH group of donors (EC 1.1.-.-) > With NAD(+) or NADP(+) as acceptor (EC 1.1.1.-)
Comments:
- Isolated from the plant Alstonia scholaris (blackboard tree).
